Organism: Rattus norvegicus
Source: CORUM
Cell line: cerebral cortex
Purification: anti bait coimmunoprecipitation
Reference: PMID 15750591

Subunits (6):
- Ctnnb1 (catenin beta 1): Catenin beta-1
- Grip1 (glutamate receptor interacting protein 1): Glutamate receptor-interacting protein 1
- Ppfia3 (PPFI scaffold protein A3): Liprin-alpha-3
- Gria3 (glutamate ionotropic receptor AMPA type subunit 3): Glutamate receptor 3
- Gria2 (glutamate ionotropic receptor AMPA type subunit 2): Glutamate receptor 2
- Cdh2 (cadherin 2): Cadherin-2

Complex: Beta-catenin-Cadherin-Grip-liprin-alpha-GluR2/3 complex
The authors suggest that LAR-RPTPs (Leukocyte common antigen-related (LAR) family receptor protein tyrosine phosphatases) contribute to synapse morphogenesis by regulating the synaptic delivery of a protein complex that is scaffolded by GRIP and liprin-alpha and that includes AMPA receptors and cadherin-beta-catenin. Since the authors did not specify liprin-alpha as well as Grip , we used isoform Ppfia3 and isoform Grip1, respectively.
Functions: intracellular protein transport; protein targeting; protein transport; synapse assembly
